FMN biosynthesis in Neurospora crassa (strain ATCC 24698 / 74-OR23-1A / CBS 708.71 / DSM 1257 / FGSC 987)

Class: Cofactor biosynthesis

Sub-pathway: FMN from riboflavin (ATP route)
Step 1 of 1: Riboflavin kinase, gene fmn1, UniProt Q6M923, EC 2.7.1.26
  riboflavin + ATP = FMN + ADP + H(+) [RHEA:14357]
  Cofactors: Zn(2+), Mg(2+)
  Function: Catalyzes the phosphorylation of riboflavin (vitamin B2) to form flavin mononucleotide (FMN) coenzyme.
